References for The Vacuolar Iron Transporter (VIT) Family (TC 2.A.89)
============================================================

Becker, P., R. Hakenbeck, and B. Henrich. (2009). An ABC transporter of Streptococcus pneumoniae involved in susceptibility to vancoresmycin and bacitracin. Antimicrob. Agents Chemother. 53: 2034-2041.
Bhubhanil S., Chamsing J., Sittipo P., Chaoprasid P., Sukchawalit R. and Mongkolsuk S. (2014). Roles of Agrobacterium tumefaciens membrane-bound ferritin (MbfA) in iron transport and resistance to iron under acidic conditions. Microbiology. 160(Pt 5):863-71.
Gollhofer, J., C. Schläwicke, N. Jungnick, W. Schmidt, and T.J. Buckhout. (2011). Members of a small family of nodulin-like genes are regulated under iron deficiency in roots of Arabidopsis thaliana. Plant Physiol. Biochem 49: 557-564.
Kato, T., K. Kumazaki, M. Wada, R. Taniguchi, T. Nakane, K. Yamashita, K. Hirata, R. Ishitani, K. Ito, T. Nishizawa, and O. Nureki. (2019). Crystal structure of plant vacuolar iron transporter VIT1. Nat Plants. [Epub: Ahead of Print]
Kim, S.A., Punshon, T., Lanzirotti, A., Li, L., Alonso, J.M., Ecker, J.R., Kaplan, J., and Guerinot, M.L. (2006). Localization of iron in Arabidopsis seed requires the vacuolar membrane transporter VIT1. Science 314: 1295-1298.
Li, L., O.S. Chen, D.M. Ward, and J. Kaplan. (2001). CCC1 is a transporter that mediates vacuolar iron storage in yeast. J. Biol. Chem. 276: 29515-29519.
Mohammad, A., Miranda-Rios, J., Navarrete, G.E., Quinto, C., Olivares, J.E., Garcia-Ponce, B., and Sanchez, F. (2004). Nodulin 22 from Phaseolus vulgaris protects Escherichia coli cells from oxidative stress. Planta 219: 993-1002.
Mydel, P., Takahashi, Y., Yumoto, H., Sztukowska, M., Kubica, M., Gibson, F.C., 3rd, Kurtz, D.M., Jr., Travis, J., Collins, L.V., Nguyen, K.A., Genco, C.A., and Potempa, J. (2006). Roles of the host oxidative immune response and bacterial antioxidant rubrerythrin during Porphyromonas gingivalis infection. PLoS Pathog. 2: e76.
Sorribes-Dauden, R., D. Peris, M.T. Martínez-Pastor, and S. Puig. (2020). Structure and function of the vacuolar Ccc1/VIT1 family of iron transporters and its regulation in fungi. Comput Struct Biotechnol J 18: 3712-3722.
Wunderlich, J., V. Kotov, L. Votborg-Novél, C. Ntalla, M. Geffken, S. Peine, S. Portugal, and J. Strauss. (2024). Iron transport pathways in the human malaria parasite revealed by RNA-sequencing. Front Cell Infect Microbiol 14: 1480076.